A biochemical reaction

Equation
n Isopentenyl diphosphate <=> cis-1,4-Polyisoprene + n Diphosphate

Compounds
  Diphosphate (C00013, H4P2O7)
  Isopentenyl diphosphate (C00129, C5H12O7P2)
  cis-1,4-Polyisoprene (C02321, (C5H8)n)

Pathways
  Terpenoid backbone biosynthesis (map00900)

This reaction is poly-cis-polyprenyl-diphosphate:isopentenyl-diphosphate polyprenylcistransferase.
KEGG reaction R03917

Enzymes
  rubber cis-polyprenylcistransferase (EC 2.5.1.20)

Comment
  see R08400
